Regulon: S15 regulon
Species: Leuconostoc mesenteroides subsp. mesenteroides ATCC 8293
Database: RegPrecise 3
Biological process: Ribosome biogenesis
Regulator family: RF00114
Regulog: S15 - Lactobacillaceae
Regulator type: RNA regulatory element
Size: 1 genes in 1 operons
Method: comparative genomics reconstruction; positions are relative to the first gene's start codon

Regulated operons:
- rpsO. Element: TTGTTGAGCGGCTCA... at -65 (score 17). Genes: rpsO (LEUM_1582): SSU ribosomal protein S15p (S13e).
